DnaA initiator-associating protein DiaA (diaA, b3149, UniProt P66817)

Organism: Escherichia coli K-12 MG1655
General function: positive regulation of DNA-dependent DNA replication initiation
Specific function: Required for the timely initiation of chromosomal replication via direct interactions with the DnaA initiator protein.

Gene Ontology:
Function: carbohydrate binding; carbohydrate metabolic process; DNA replication; identical protein binding; positive regulation of DNA-dependent DNA replication initiation